(2'R)-atrovenetin (cpd38730) in ModelSEED biochemistry

formula C19H18O6, charge 0; SMILES C=c1cc(O)c2c(O)c(O)c(O)c3c(O)c4c(c1c23)O[C@H](C)C4(C)C; InChIKey YBPLEJTYIYABAC-SSDOTTSWSA-N

ChEBI 145872

Formed in:
- H+ + 2,4,7,9-tetrahydroxy-6-methyl-8-(2-methylbut-3-en-2-yl)-1-oxo-1H-phenalen-3-ol <=> (2'R)-atrovenetin (rxn55303)
Consumed in:
- S-Adenosyl-L-methionine + (2'R)-atrovenetin <=> S-Adenosyl-homocysteine + H+ + deoxyherqueinone (rxn55304)